EBF3 (early B-cell factor 3)
Signalling relations curated in SPIKE. Organism: Homo sapiens.

- Interacts with: SCG2 (IP) [PMID 17353931]